Curated chemical-gene interactions, Comparative Toxicogenomics Database
Organism: Homo sapiens

The compound results in increased expression of mRNA:
- AARS2, ACSL6, ARHGAP9, ATP5MG, CALB2, CELF5, CHST1, COL8A1, CXCL3, CYBA, EFNA4, ELP6, ERCC2, FBXL9P, FUS, GPER1, GREB1, HPS6, IGDCC3, IL17RB, INCENP, KCNC1, KCNF1, KMT2D, KRT8, KRT82, LEF1, LMOD1, MASP1, OTOF, PCDHA3, PCDHGC3, PEX14, PGR, PI4KA, PRLR, SMC1A, SOX15, TCEA3, VILL, WNK4, ZNF397 (PMID 17121429)
- ATR, BCL2L1, CCNA1, CCNA2, CCNB2, CCNE2, CDC25A, CDK2, CDK4, DIABLO, TNFRSF10A, TNFRSF1A (PMID 24481588)
- ADIPOQ, CEBPA, FABP4, FASN, PPARG (PMID 22956630)
- CCND1, CYP1B1, HSPB8, UGT2B15 (PMID 23524099)
- ESR1, ESR2 (PMID 25128701)
- CD36 (PMID 39778647)
- CYP19A1 (PMID 30817981)
- MYC (PMID 26502914)
- NR1I2 (PMID 31472229)
- TFAP2B (PMID 37690743)
- TFF1 (PMID 16797915)

The compound results in decreased expression of mRNA:
- ADM, PYROXD2, SIAH2, UBD (PMID 17121429)
- CCND3, CDKN1A, TNFRSF21 (PMID 24481588)
- CYP19A1 (PMID 23744433)
- ESR1 (PMID 23524099)
- LEP (PMID 22956630)

The compound results in increased expression of protein:
- ATF6, CYCS, DDIT3, ERN1, HSPA5 (PMID 29319206)
- BCL2L1, CASP8 (PMID 24481588)
- ESR1, ESR2 (PMID 25128701)
- GPER1 (PMID 26253279)

The compound affects the expression of mRNA:
- ATM, CCND3, CCNE1, CDK6, E2F1, E2F3 (PMID 24481588)

The compound results in increased activity of protein:
- CYP19A1 (PMID 30817981)
- ESR1 (PMID 22562034)
- NR3C1 (PMID 25448277)

The compound results in decreased activity of protein:
- ESR1 (PMID 25012808)
- FAAH (PMID 27659731)
- HSD17B6 (PMID 39532263)

The compound results in decreased phosphorylation of protein:
- GSK3B, RPS6, RPS6KB1 (PMID 29319206)

The compound results in decreased expression of protein:
- CDKN1A (PMID 24481588)
- CYP19A1 (PMID 23744433)

The compound binds to protein:
- ESR1, ESR2 (PMID 11193391)

The compound results in increased phosphorylation of protein:
- MAPK1, MAPK3 (PMID 26253279)

The compound metabolite binds to protein:
- ESR1 (PMID 29945225)

The compound metabolite results in increased expression of mRNA:
- GREB1 (PMID 29945225)

The compound results in decreased secretion of protein:
- SHBG (PMID 30940137)

Interactions in context:
- the compound promotes the reaction [[Dexamethasone co-treated with 1-Methyl-3-isobutylxanthine co-treated with INS protein] results in increased secretion of ADIPOQ protein] (PMID 31016361)
- [the compound results in decreased activity of HSD17B6 protein] which results in decreased activity of AR protein (PMID 39532263)
- [the compound co-treated with triclocarban] results in increased expression of CYP1A1 mRNA (PMID 23524099)
- the compound promotes the reaction [bisphenol A results in increased expression of CYP1B1 mRNA] (PMID 23524099)
- the compound binds to and results in increased activity of ESR1 protein (PMID 20362049, 20435135, 23567241)
- [the compound co-treated with NRG1 protein] promotes the reaction [ESR1 protein binds to MYC enhancer] (PMID 26502914)
- Fulvestrant inhibits the reaction [the compound results in increased activity of ESR1 protein] (PMID 22562034)
- the compound binds to and results in increased activity of ESR2 protein (PMID 23567241)
- the compound inhibits the reaction [afimoxifene inhibits the reaction [ESRRG protein binds to NCOA2 protein]] (PMID 23583298)
- Fulvestrant inhibits the reaction [the compound metabolite results in increased expression of GREB1 mRNA] (PMID 29945225)
- Fulvestrant inhibits the reaction [the compound results in increased expression of GREB1 mRNA] (PMID 29945225)
- the compound promotes the reaction [[Dexamethasone co-treated with 1-Methyl-3-isobutylxanthine co-treated with INS protein] results in decreased secretion of TNFRSF11B protein] (PMID 31016361)
- the compound promotes the reaction [NRG1 protein results in increased expression of MYC mRNA] (PMID 26502914)
- [NRG1 protein co-treated with the compound] results in increased expression of MYC protein (PMID 26502914)
- NRG1 protein promotes the reaction [the compound results in increased expression of MYC mRNA] (PMID 26502914)
- [the compound co-treated with propylparaben] results in increased activity of NR3C1 protein (PMID 25448277)
- [Diethylhexyl Phthalate co-treated with the compound co-treated with propylparaben] results in increased activity of NR3C1 protein (PMID 25448277)
- [Diethylhexyl Phthalate co-treated with the compound co-treated with tetramethrin co-treated with propylparaben] results in increased activity of NR3C1 protein (PMID 25448277)
- [Diethylhexyl Phthalate co-treated with the compound co-treated with tetramethrin] results in increased activity of NR3C1 protein (PMID 25448277)
- [Diethylhexyl Phthalate co-treated with the compound] results in increased activity of NR3C1 protein (PMID 25448277)
- Silver inhibits the reaction [the compound results in increased expression of PGR mRNA] (PMID 29074358)
- the compound binds to and results in increased activity of PPARG protein (PMID 24155963)
- 2-(4-morpholinyl)-8-phenyl-4H-1-benzopyran-4-one promotes the reaction [the compound results in decreased phosphorylation of RPS6 protein] (PMID 29319206)
- 2-(4-morpholinyl)-8-phenyl-4H-1-benzopyran-4-one promotes the reaction [the compound results in decreased phosphorylation of RPS6KB1 protein] (PMID 29319206)
- U 0126 inhibits the reaction [the compound results in decreased phosphorylation of RPS6KB1 protein] (PMID 29319206)
- the compound inhibits the reaction [SLC22A2 protein results in increased uptake of 4-(4-dimethylaminostyryl)-1-methylpyridinium] (PMID 21599003)
- Fulvestrant inhibits the reaction [the compound results in increased expression of TFF1 mRNA] (PMID 22562034)
- Silver inhibits the reaction [the compound results in increased expression of TFF1 mRNA] (PMID 29074358)

Effects on cell and tissue processes:
- the compound results in decreased activation of protein kinase B activity, in MCF-7 Cells (PMID 26253279)
- the compound results in decreased activation of protein kinase B activity, in Trophoblasts, Cell Line (PMID 29319206)
- U 0126 inhibits the reaction [the compound results in decreased activation of protein kinase B activity], in Trophoblasts, Cell Line (PMID 29319206)
- [the compound co-treated with Butylated Hydroxyanisole] inhibits the reaction [Dihydrotestosterone results in increased androgen receptor signaling pathway], in Mammary Glands, Human, Epithelial Cells, Cell Line, Tumor (PMID 26812027)
- [the compound co-treated with Butylated Hydroxytoluene] inhibits the reaction [Dihydrotestosterone results in increased androgen receptor signaling pathway], in Mammary Glands, Human, Epithelial Cells, Cell Line, Tumor (PMID 26812027)
- the compound inhibits the reaction [Dihydrotestosterone results in increased androgen receptor signaling pathway], in Mammary Glands, Human, Epithelial Cells, Cell Line, Tumor (PMID 26812027)
- the compound results in increased cell growth, in MCF-7 Cells (PMID 17121429)
- the compound affects cell population proliferation, in Breast, Epithelial Cells, Cell Line (PMID 23744433)
- the compound results in increased cell population proliferation, in MCF-7 Cells (PMID 23744433, 24481588)
- the compound results in increased cell population proliferation, in Breast, Cell Line, Tumor (PMID 26502914)
- the compound results in increased cell population proliferation, in Breast, Epithelial Cells, Cell Line (PMID 24481588)
- NRG1 protein promotes the reaction [the compound results in increased cell population proliferation], in Breast, Cell Line, Tumor (PMID 26502914)
- the compound affects cellular metabolic process, in Neuroepithelial Cells, Stem Cells (PMID 37690743)
- the compound inhibits the reaction [Silver results in increased cellular response to DNA damage stimulus], in Breast, Cell Line (PMID 28893613)
- the compound inhibits the reaction [Silver results in increased cellular response to DNA damage stimulus], in MCF-7 Cells (PMID 28893613)
- the compound results in increased estradiol secretion, in MCF-7 Cells (PMID 30817981)
- the compound results in increased estradiol secretion, in Mammary Glands, Human, Cell Line, Tumor (PMID 30817981)
- the compound results in increased estradiol secretion, in Mammary Glands, Human, Fibroblasts, Cell Line (PMID 30817981)
- the compound promotes the reaction [[Dexamethasone co-treated with 1-Methyl-3-isobutylxanthine co-treated with INS protein] results in increased lipid droplet formation], in Bone Marrow, Mesenchymal Stem Cells, Cells, Cultured (PMID 31016361)
- the compound results in increased lipid droplet formation, in Hep G2 Cells (PMID 39778647)
- 2-(4-morpholinyl)-8-phenyl-4H-1-benzopyran-4-one promotes the reaction [the compound results in increased negative regulation of cell population proliferation], in Trophoblasts, Cell Line (PMID 29319206)
- the compound results in increased negative regulation of cell population proliferation, in Trophoblasts, Cell Line (PMID 29319206)
- U 0126 promotes the reaction [the compound results in increased negative regulation of cell population proliferation], in Trophoblasts, Cell Line (PMID 29319206)
- the compound results in increased negative regulation of trophoblast cell migration, in Trophoblasts, Cell Line (PMID 29319206)
- the compound metabolite results in increased nuclear receptor activity, in MCF-7 Cells (PMID 29945225)
- 2-(4-morpholinyl)-8-phenyl-4H-1-benzopyran-4-one promotes the reaction [the compound results in increased positive regulation of apoptotic process], in Trophoblasts, Cell Line (PMID 29319206)
- the compound results in increased positive regulation of apoptotic process, in Trophoblasts, Cell Line (PMID 29319206)
- U 0126 promotes the reaction [the compound results in increased positive regulation of apoptotic process], in Trophoblasts, Cell Line (PMID 29319206)
- the compound metabolite results in increased positive regulation of cell population proliferation, in MCF-7 Cells (PMID 29945225)
- the compound results in increased positive regulation of cell population proliferation, in Mammary Glands, Human, MCF-7 Cells (PMID 29074358)
- Fulvestrant inhibits the reaction [the compound metabolite results in increased positive regulation of cell population proliferation], in MCF-7 Cells (PMID 29945225)
- Fulvestrant inhibits the reaction [the compound results in increased positive regulation of cell population proliferation], in Mammary Glands, Human, MCF-7 Cells (PMID 29074358)
- Silver inhibits the reaction [the compound results in increased positive regulation of cell population proliferation], in Mammary Glands, Human, MCF-7 Cells (PMID 29074358)
- the compound results in increased positive regulation of cytosolic calcium ion concentration, in Trophoblasts, Cell Line (PMID 29319206)
- the compound results in increased positive regulation of ERK1 and ERK2 cascade, in Mammary Glands, Human, Epithelial Cells, Cell Line (PMID 26253279)
- the compound results in increased positive regulation of ERK1 and ERK2 cascade, in MCF-7 Cells (PMID 26253279)
- the compound affects positive regulation of intracellular estrogen receptor signaling pathway, in CHO Cells (PMID 23567241)
- the compound metabolite results in increased positive regulation of intracellular estrogen receptor signaling pathway, in MCF-7 Cells (PMID 29945225)
- the compound promotes the reaction [Estradiol results in increased positive regulation of intracellular estrogen receptor signaling pathway], in Mammary Glands, Human, Cell Line (PMID 25449125)
- the compound results in increased positive regulation of intracellular estrogen receptor signaling pathway, in Mammary Glands, Human, Cell Line (PMID 25449125)
- 2-(4-morpholinyl)-8-phenyl-4H-1-benzopyran-4-one promotes the reaction [the compound results in increased positive regulation of mitochondrial depolarization], in Trophoblasts, Cell Line (PMID 29319206)
- the compound results in increased positive regulation of mitochondrial depolarization, in Trophoblasts, Cell Line (PMID 29319206)
- U 0126 promotes the reaction [the compound results in increased positive regulation of mitochondrial depolarization], in Trophoblasts, Cell Line (PMID 29319206)
- the compound results in increased positive regulation of response to endoplasmic reticulum stress, in Trophoblasts, Cell Line (PMID 29319206)

Compound: butylparaben (MeSH C038091)
